A compound

Properties:
Formula: C23H30N2O2
Exact mass: 366.2307
Mol weight: 366.50

Classification:
Narcotics and psychotropics in Japan [br08308.html] > Narcotics by Cabinet Order Article 1 (163 substances)

The compound described above: Ohmefentanyl
KEGG compound C22750
Also called: beta-Hydroxy-3-methylfentanyl; N-[1-(beta-Hydroxyphenethyl)-3-methyl-4-piperidyl]propionanilide

Cross-references:
CAS: 78995-14-9
PubChem: 497620105
